#  histidine ABC transporter

Organism: Escherichia coli K-12

## Transport
L-Histidine [Periplasmic Space] + Adenosine triphosphate [Cytosol] + Water [Cytosol] => Adenosine diphosphate [Cytosol] + Phosphate [Cytosol] + Hydrogen Ion [Cytosol] + L-Histidine [Cytosol]; enzyme in Inner Membrane

## Subunits
Histidine transport ATP-binding protein hisP (hisP, UniProt P07109), 2 copies. Involved in nucleotide binding. Part of the binding-protein-dependent transport system for histidine. Probably responsible for energy coupling to the transport system.
Histidine transport system permease protein hisM (hisM, UniProt P0AEU3). Part of the histidine permease ABC transporter. Also part of a lysine/arginine/ornithine transporter. Probably responsible for the translocation of the substrate across the membrane. Required to relay the ATPase-inducing signal from the solute-binding protein to HisP (By similarity).
Histidine transport system permease protein hisQ (hisQ, UniProt P52094). Involved in transporter activity. Part of the binding-protein-dependent transport system for histidine; probably responsible for the translocation of the substrate across the membrane.
Histidine-binding periplasmic protein (hisJ, UniProt P0AEU0). Part of the histidine permease ABC transporter. Binds histidine. Interacts with HisQMP and stimulates ATPase activity of HisP, which results in histidine translocation (By similarity).